oleoyl-CoA,ferrocytochrome-b5:oxygen oxidoreductase (6,7 cis-dehydrogenating)
KEGG reaction R12167

## Equation
Oleoyl-CoA + 2 Ferrocytochrome b5 + Oxygen + 2 H+ <=> (6Z,9Z)-Octadecadienoyl-CoA + 2 Ferricytochrome b5 + 2 H2O

## Compounds
* H2O (C00001, H2O)
* Oxygen (C00007, O2)
* H+ (C00080, H)
* Oleoyl-CoA (C00510, C39H68N7O17P3S)
* Ferricytochrome b5 (C00996)
* Ferrocytochrome b5 (C00999)
* (6Z,9Z)-Octadecadienoyl-CoA (C21935, C39H66N7O17P3S)

## Substrate-product pairs
* Oleoyl-CoA / (6Z,9Z)-Octadecadienoyl-CoA (RC00917)

## Pathways
* Biosynthesis of unsaturated fatty acids (map01040)
* Fatty acid metabolism (map01212)

## Enzymes
* 1.14.99.26 2-hydroxypyridine 5-monooxygenase (EC 1.14.19.3)

## Orthologs
* acyl-CoA 6-desaturase (Delta-6 desaturase) (FADS2, K10226): human FADS2
